MNXR196349: dTDP-4-acetamido-4,6-dideoxy-alpha-D-galactose:lipid II 4-acetamido-4,6-dideoxy-D-galactosyltransferase

Reaction: alpha-D-FucNAc4-(1->4)-beta-D-ManNAcA-(1->4)-D-GlcNAc-undecaprenyl diphosphate (MNXM1363916) + dTDP (MNXM152) + H(+) (MNXM1) = dTDP-4-acetamido-4,6-dideoxy-alpha-D-galactose (MNXM1364469) + beta-D-ManNAcA-(1->4)-alpha-D-GlcNAc-di-trans,octa-cis-undecaprenyl diphosphate (MNXM1371449)
Mass and charge balanced.
Compounds:
- alpha-D-FucNAc4-(1->4)-beta-D-ManNAcA-(1->4)-D-GlcNAc-undecaprenyl diphosphate (MNXM1363916; chebi:61496), C79H126N3O22P2, charge -3, SMILES CC(=O)N[C@@H]1[C@H](O[C@H]2[C@H](O)[C@@H](NC(C)=O)[C@@H](OP(=O)([O-])OP(=O)([O-])OC/C=C(/C)CC/C=C(/C)CC/C=C(/C)CC/C=C(/C)CC/C=C(/C)CC/C=C(/C)CC/C=C(/C)CC/C=C(/C)CC/C=C(\C)CC/C=C(\C)CCC=C(C)C)O[C@@H]2CO)O[C@H](C(=O)[O-])[C@@H](O[C@H]2O[C@H](C)[C@H](NC(C)=O)[C@H](O)[C@H]2O)[C@@H]1O
- dTDP (MNXM152; chebi:58369), C10H13N2O11P2, charge -3, SMILES CC1=CN([C@H]2C[C@H](O)[C@@H](COP(=O)([O-])OP(=O)([O-])[O-])O2)C(=O)NC1=O
- H(+) (MNXM1; mnx:PROTON), H, charge 1, SMILES [H+]
- dTDP-4-acetamido-4,6-dideoxy-alpha-D-galactose (MNXM1364469; chebi:68493), C18H27N3O15P2, charge -2, SMILES CC(=O)N[C@@H]1[C@H](O)[C@@H](O)[C@@H](OP(=O)([O-])OP(=O)([O-])OC[C@H]2O[C@@H](N3C=C(C)C(=O)NC3=O)C[C@@H]2O)O[C@@H]1C
- beta-D-ManNAcA-(1->4)-alpha-D-GlcNAc-di-trans,octa-cis-undecaprenyl diphosphate (MNXM1371449; chebi:61495), C71H113N2O18P2, charge -3, SMILES CC(=O)N[C@@H]1[C@H](O[C@H]2[C@H](O)[C@@H](NC(C)=O)[C@@H](OP(=O)([O-])OP(=O)([O-])OC/C=C(/C)CC/C=C(/C)CC/C=C(/C)CC/C=C(/C)CC/C=C(/C)CC/C=C(/C)CC/C=C(/C)CC/C=C(/C)CC/C=C(\C)CC/C=C(\C)CCC=C(C)C)O[C@@H]2CO)O[C@H](C(=O)[O-])[C@@H](O)[C@@H]1O
EC numbers: 2.4.1.325 (TDP-N-acetylfucosamine:lipid II N-acetylfucosaminyltransferase)

The same reaction in each source database:
- Rhea 28759: beta-D-ManNAcA-(1->4)-alpha-D-GlcNAc-di-trans,octa-cis-undecaprenyl diphosphate + dTDP-4-acetamido-4,6-dideoxy-alpha-D-galactose = alpha-D-FucNAc4-(1->4)-beta-D-ManNAcA-(1->4)-D-GlcNAc-undecaprenyl diphosphate + dTDP + H(+)
- ModelSEED rxn40141 (dTDP-4-acetamido-4,6-dideoxy-alpha-D-galactose:lipid II 4-acetamido-4,6-dideoxy-D-galactosyltransferase): dTDP-4-acetamido-4,6-dideoxy-D-galactose + N-Acetyl-beta-D-mannosaminuronosyl-(1->4)-N-acetyl-alpha-D-glucosaminyl-diphospho-ditrans,octacis-undecaprenol = dTDP + 4-Acetamido-4,6-dideoxy-alpha-D-galactosyl-(1->4)-N-acetyl-beta-D-mannosaminuronosyl-(1->4)-N-acetyl-alpha-D-glucosaminyl-diphospho-ditrans,octacis-undecaprenol
